Subunit: ANXA5
Organism: Homo sapiens

Complexes listed under this subunit:
ANXA5 x2 [PDB; PDB:1avh, PDB:8gyc, PDB:1anx, PDB:1hak, PDB:1anw]